(GlcNAc)2 (Man)7 (PP-Dol)1
KEGG glycan G12036

[Properties]
  Mass: 1541.4 (PP-Dol)
  Composition: (GlcNAc)2 (Man)7 (PP-Dol)1

[Cross-references]
  CCSD
  GlyTouCan: G68668TB
  JCGGDB: JCGG-STR015069
